Organisms with evidence: Eubacterium limosum, Geobacter sulfurreducens PCA, Neomoorella thermoacetica, Desulfuromonas acetoxidans DSM 684
Source: MetaCyc
The source copy stores no step order; order and directions below are inferred from shared metabolites.

Reaction steps:
1. S-adenosyl-L-methionine + 5-amino-1-(5-phospho-β-D-ribosyl)imidazole + a reduced unknown electron carrier => 5-hydroxybenzimidazole + phosphate + ammonium + formate + 5'-deoxyadenosine + L-methionine + 2 H+ + an oxidized unknown electron carrier (EC 4.1.99.23)
   enzyme: 5-hydroxybenzimidazole synthase [Eubacterium limosum], encoded by bzaB (E3GQA9) + bzaA (E3GQA8)
   enzyme: 5-hydroxybenzimidazole synthase [Geobacter sulfurreducens PCA], encoded by bzaF (GSU3005); cofactors: a [4Fe-4S] iron-sulfur cluster
   enzyme: 5-hydroxybenzimidazole synthase [Moorella thermoacetica], encoded by bzaB (Moth_1722) + bzaA (Moth_1723)
   enzyme: 5-hydroxybenzimidazole synthase [Desulfuromonas acetoxidans DSM 684], encoded by bzaF (Dace_2479); cofactors: a [4Fe-4S] iron-sulfur cluster
2. S-adenosyl-L-methionine + 5-hydroxybenzimidazole => 5-methoxybenzimidazole + S-adenosyl-L-homocysteine + H+ (EC 2.1.1.M9)
   enzyme: 5-hydroxy-benzimidazole O-methyltransferase [Eubacterium limosum], encoded by bzaC (E3GQB1)
   enzyme: 5-hydroxy-benzimidazole O-methyltransferase [Moorella thermoacetica], encoded by bzaC (A0A0K1Y1W0)
3. S-adenosyl-L-methionine + 5-methoxybenzimidazole => 5-methoxy-6-methylbenzimidazole + S-adenosyl-L-homocysteine + H+ (EC 2.1.1.M10)
   enzyme: 5-methoxy-benzimidazole C-methyltransferase [Eubacterium limosum], encoded by bzaD (E3GQB2)

Genes (5): bzaB, bzaA, bzaF, bzaC, bzaD

This is the pathway 5-methoxy-6-methylbenzimidazole biosynthesis (anaerobic)

Identifier: PWY-8095
Pathway class: Cobamide Lower Ligand Biosynthesis
Expected taxonomic range: Bacteria
